Reduction of cytosolic Ca++ levels

Organism: Homo sapiens
Source: Reactome R-HSA-418359

During steady state conditions, cytoplasmic [Ca2+] is reduced by the accumulation of Ca2+ in intracellular stores and Ca2+ extrusion.
Evidence (PubMed): 18308196

Part of: Platelet calcium homeostasis

Steps (the source gives no order):

Reaction 1: SLC8A1,2,3 exchange 3Na+ for Ca2+
Inputs: Ca2+ [cytosol] + 3 Na+ [extracellular region]
Outputs: Ca2+ [extracellular region] + 3 Na+ [cytosol]
Enzyme or catalyst: SLC8A1,2,3 [plasma membrane], calcium:sodium antiporter activity
Activators (+): SRI [sarcoplasmic reticulum membrane]
Negative regulators: CALM1 [cytosol]
The sodium/calcium exchangers 1, 2 and 3 (SCL8A1,2,3 aka NCX1,2,3) belong to one of three families that control Ca2+ flux across the plasma membrane or intracellular compartments. They extrude Ca2+ from the cell, using the electrochemical gradient of Na+ as it flows into the cell. One Ca2+ is exchanged for three Na+. During this electrogenic exchange, the membrane potential is altered. SLC8A1, 2, 3 play a minor role during phase 2, since they begin to restore ion concentrations. The high concentration of intracellular calcium starts contraction of those cells, which is sustained in the plateau phase. SLC8A1 has a ubiquitous expression profile (highest expression in heart, brain and kidney) and was originally cloned and characterized from human cardiac muscle (Komuro et al. 1992). Both SLC8A2) (Li et al. 1994) and SLC8A3 (Gabellini et al. 2002) are expressed in the brain.
In Rabbits, sorcin (SRI) activates SLC8A1, via the interaction of the respective Ca2+-binding domains (Zamparelli et al. 2010). Calmodulin (CALM1) binds to the cytoplasmic loop of NCX1 to negatively regulate exchange activity (Chou et al. 2015).
Where:
  SLC8A1,2,3 = any of SLC8A1, SLC8A2, SLC8A3
Evidence (PubMed): 26421717, 20298697, 1374913, 8021246, 12406570

Reaction 2: PMCA extrusion of Ca2+
Inputs: Ca2+ [cytosol]
Outputs: Ca2+ [extracellular region]
Enzyme or catalyst: PMCAs [plasma membrane], P-type calcium transporter activity (EC 7.2.2.10)
The plasma membrane Ca-ATPases 1-4 (ATP2B1-4, PMCAs) are P-type Ca2+-ATPases regulated by calmodulin. The PMCA also counter-transports a proton. PMCA is important for Ca2+ homeostasis and function.
Where:
  PMCAs = any of ATP2B1, ATP2B2, ATP2B3, ATP2B4
Evidence (PubMed): 6218823, 15709690, 2844759, 5961668

Reaction 3: Sequestration of Ca2+ to dense tubular network lumen
Inputs: 2 Ca2+ [cytosol] + 2 H+ [platelet dense tubular network lumen]
Outputs: 2 Ca2+ [platelet dense tubular network lumen] + 2 H+ [cytosol]
Enzyme or catalyst: SERCAs [platelet dense tubular network membrane], P-type calcium transporter activity (EC 7.2.2.10)
Intracellular pools of Ca2+ serve as the source for inositol 1,4,5-trisphosphate (IP3) -induced alterations in cytoplasmic free Ca2+. In most human cells Ca2+ is stored in the lumen of the sarco/endoplastic reticulum by ATPases known as SERCAs (ATP2As). In platelets, ATP2As transport Ca2+ into the platelet dense tubular network. ATP2As are P-type ATPases, similar to the plasma membrane Na+ and Ca+-ATPases. Humans have three genes for SERCA pumps; ATP2A1-3. Studies on ATP2A1 suggest that it binds two Ca2+ ions from the cytoplasm and is subsequently phosphorylated at Asp351 before translocating Ca2+ into the SR lumen. There is a counter transport of two or possibly three protons ensuring partial charge balancing. Sarcolipin (SLN) can reversibly inhibit the activity of ATP2A1 by decreasing the apparent affinity of the ATPase for Ca2+ (Gorski et al. 2013) whereas activated Ca2+/CaM-dependent protein kinase II (CAMK2) and sorcin (SRI) can both stimulate ATP2A1-3 activity (Toyofuku et al. 1994, Matsumoto et al. 2005).
Where:
  SERCAs = any of ATP2A1, ATP2A2, ATP2A3
Evidence (PubMed): 2953725, 2844796, 7702581, 12167852

Genes (12): ATP2A1, ATP2A2, ATP2A3, ATP2B1, ATP2B2, ATP2B3, ATP2B4, CALM1, SLC8A1, SLC8A2, SLC8A3, SRI